RHEA:80731: polyprenol dehydrogenase [NAD(P)H]

Enzyme classification: EC 1.1.1.441, polyprenol dehydrogenase [NAD(P)H]
Equation: a di-trans,poly-cis-dolichol + NADP(+) = a di-trans,poly-cis-dolichal + NADPH + H(+)
Left side:
- a di-trans,poly-cis-dolichol: POLYMER:19495; formula C20H36O(C5H8)n-1, charge (0)(0)n-1; polymer of CHEBI:16091
- NADP(+) [NADP(3−)]: CHEBI:58349; formula C21H25N7O17P3, charge -3; SMILES NC(=O)c1ccc[n+]([C@@H]2O[C@H](COP(=O)([O-])OP(=O)([O-])OC[C@H]3O[C@@H](n4cnc5c(N)ncnc54)[C@H](OP(=O)([O-])[O-])[C@@H]3O)[C@@H](O)[C@H]2O)c1
Right side:
- a di-trans,poly-cis-dolichal: POLYMER:19537; formula C20H34O(C5H8)n-1, charge (0)(0)n-1; polymer of CHEBI:231637
- NADPH [NADPH(4−)]: CHEBI:57783; formula C21H26N7O17P3, charge -4; SMILES NC(=O)C1=CN([C@@H]2O[C@H](COP(=O)([O-])OP(=O)([O-])OC[C@H]3O[C@@H](n4cnc5c(N)ncnc54)[C@H](OP(=O)([O-])[O-])[C@@H]3O)[C@@H](O)[C@H]2O)C=CC1
- H(+) [hydron]: CHEBI:15378; formula H, charge 1; SMILES [H+]
Status: approved, chemically balanced.
Gene Ontology function: GO:0160197 dolichal reductase (NADPH) activity
Cross-references: KEGG R13403; MetaCyc RXN-24568
Specific form of: a primary alcohol + NADP(+) = an aldehyde + NADPH + H(+) (RHEA:15937)

Enzymes curated in Swiss-Prot (3 proteins, 3 organisms):
- Homo sapiens (Human): DHRSX, Polyprenol dehydrogenase (Q8N5I4; physiological direction right-to-left; experimental; PMID:38821050)
- Danio rerio (Zebrafish) (Brachydanio rerio): dhrsx, Polyprenol dehydrogenase (B8A5W4; physiological direction right-to-left; by similarity)
- Mus musculus (Mouse): Dhrsx, Polyprenol dehydrogenase (Q8VBZ0; physiological direction right-to-left; by similarity)

Literature: PMID:38821050
